Reaction: an L-phenylalanyl-[tRNAPhe] + an L-leucyl-[tRNALeu] = a tRNAPhe + a tRNALeu + cyclo(L-phenylalanyl-L-leucyl)
Not balanced or not checked.

The same reaction in each source database:
- MetaCyc: an L-leucyl-[tRNALeu] + an L-phenylalanyl-[tRNAPhe] = a tRNALeu + a tRNAPhe + cyclo(L-leucyl-L-phenylalanyl) + 2 H+
- ModelSEED: Charged-LEU-tRNAs + Charged-PHE-tRNAs = 2 H+ + LEU-tRNAs + PHE-tRNAs + Cyclo(L-leucyl-L-phenylalanyl)

Names: cyclo(L-leucyl-L-phenylalanyl) synthase
EC numbers: 2.3.2.20 (cyclo(L-leucyl-L-phenylalanyl) synthase)
Source identifiers: MetaCyc RXN-14335, ModelSEED rxn42100
MetaNetX MNXR118622
